SERINC3 (serine incorporator 3)
Signalling relations curated in SPIKE. Organism: Homo sapiens.

Interacts with: SIL1 (IP) [PMID 17353931]; VDAC2 (Y2H) [PMID 17145710, 17353931]; VDAC3 (Y2H) [PMID 17145710]; PHB2 (Y2H) [PMID 17145710, 17353931]; MCTS1 (IP) [PMID 17353931]; HACD3 (Y2H) [PMID 17145710, 17353931]; SURF4 (Y2H) [PMID 17145710, 17353931]; SLC16A1 (Y2H) [PMID 17145710, 17353931]; KDELR2 (Y2H) [PMID 17145710, 17353931]; XPO5 (Y2H) [PMID 17145710, 17353931]; KDELR1 (Y2H) [PMID 17145710, 17353931]